# histone deacetylase 8
KEGG ortholog K11405
Symbol: HDAC8
EC: 3.5.1.98

Pathways:
Cell cycle (map04110)
Neutrophil extracellular trap formation (map04613)
Alcoholism (map05034)
Viral carcinogenesis (map05203)

Diseases:
Cornelia de Lange syndrome (H00631)

Functional classification:
KEGG Orthology (KO) > Brite Hierarchies > Protein families: genetic information processing > Chromosome and associated proteins
Enzymes > 3. Hydrolases > 3.5  Acting on carbon-nitrogen bonds, other than peptide bonds > 3.5.1  In linear amides > 3.5.1.98  histone deacetylase
Chromosome and associated proteins > Eukaryotic type > Histone modification proteins > HDACs (histone deacetylases) > Class I HDACs

Genes in model organisms:
Homo sapiens (human): HDAC8
Mus musculus (house mouse): Hdac8
Rattus norvegicus (rat): Hdac8
Danio rerio (zebrafish): hdac8

Cross-references:
GO: 0004407

References:
Yamauchi Y et al. Histone deacetylase 8 is required for centrosome cohesion and influenza A virus entry. PLoS Pathog 7:e1002316 (2011) doi:10.1371/journal.ppat.1002316
Hu E et al. Cloning and characterization of a novel human class I histone deacetylase that functions as a transcription repressor. J Biol Chem 275:15254-64 (2000) doi:10.1074/jbc.M908988199
